MNXR153343: dihydroorotic acid dehydrogenase (f420)

Reaction: oxidized coenzyme F420-2 (MNXM1364226) + (S)-dihydroorotate (MNXM252) = orotate (MNXM235) + Coenzyme ferredoxin 420-2 (reduced) (MNXM89983)
Not balanced or not checked.
Compounds:
- oxidized coenzyme F420-2 (MNXM1364226; chebi:57922), C29H31N5O18P, charge -5, SMILES C[C@H](OP(=O)([O-])OC[C@@H](O)[C@@H](O)[C@@H](O)CN1C2=CC(O)=CC=C2C=C2C(=O)[N-]C(=O)N=C21)C(=O)N[C@@H](CCC(=O)N[C@@H](CCC(=O)[O-])C(=O)[O-])C(=O)[O-]
- (S)-dihydroorotate (MNXM252; chebi:30864), C5H5N2O4, charge -1, SMILES O=C1C[C@@H](C(=O)[O-])NC(=O)N1
- orotate (MNXM235; chebi:30839), C5H3N2O4, charge -1, SMILES O=C1C=C(C(=O)[O-])NC(=O)N1
- Coenzyme ferredoxin 420-2 (reduced) (MNXM89983; biggM:f420_2h2)

The same reaction in each source database:
- ModelSEED rxn10489 (dihydroorotic acid dehydrogenase (f420); DHORD7): S-Dihydroorotate + coenzyme ferredoxin 420-2 (oxidized) = Orotate + coenzyme ferredoxin 420-2 (reduced)
